Reaction: 3,3',5-triiodo-L-thyronine (MNXM1013) + iodide (MNXM1371248) + Acceptor (MNXM8975) = Reduced acceptor (MNXM1102419) + L-thyroxine (MNXM726865)
Not balanced or not checked.
Compounds:
- 3,3',5-triiodo-L-thyronine (MNXM1013; chebi:533015), C15H12I3NO4, charge 0, SMILES [NH3+][C@@H](CC1=CC(I)=C(OC2=CC=C(O)C(I)=C2)C(I)=C1)C(=O)[O-]
- iodide (MNXM1371248; chebi:16382), I, charge -1, SMILES [I-]
- Acceptor (MNXM8975; keggC:C00028)
- Reduced acceptor (MNXM1102419; keggC:C00030)
- L-thyroxine (MNXM726865; chebi:58448), C15H11I4NO4, charge 0, SMILES [NH3+][C@@H](CC1=CC(I)=C(OC2=CC(I)=C(O)C(I)=C2)C(I)=C1)C(=O)[O-]

The same reaction in each source database:
- KEGG: Thyroxine + Reduced acceptor <=> Triiodothyronine + Iodide + Acceptor + H+

Names: 3,3',5-triiodo-L-thyronine,iodide:acceptor oxidoreductase (iodinating); thyroxine 5'-deiodinase
EC numbers: 1.21.99.4 (thyroxine 5'-deiodinase)
Source identifiers: KEGG R03734
MetaNetX MNXR189157
